MNXR178590: RXN4KF-7.c

Reaction: oryzalexin D (MNXM146211) = 3-Hydroxy-7-oxo-sandaracopimaradien (MNXM484246)
Not balanced or not checked.

The same reaction in each source database:
- ModelSEED rxn28873 (RXN4KF-7.c): 3, 7-Dihydroxy-(+)-sandaracopimaradiene = 2 H+ + 3-Hydroxy-7-oxo-sandaracopimaradien
